Regulon: med18 regulon
Species: Schizosaccharomyces pombe
Database: Gene Ontology annotations (PomBase)
Regulator gene: SPAC5D6.05, mediator complex subunit Med18

Activated targets (1):
- mcs6 (SPBC19F8.07), transcription factor TFIIH associated cyclin-dependent protein kinase Mcs6: target of transcription coactivator activity, direct assay, during or as part of positive regulation of transcription initiation by RNA polymerase II, PMID 10625684
